Possible Homo sapiens genes, matched automatically to the figure's text: SELENOM, LAMTOR5, MIP

Caption: The ComRS quorum sensing (QS) pathway controls competence, and the BlpRH QS system regulates bacteriocin production in S. mutans strain UA159. The ComS pre-peptide is exported and processed via an unknown mechanism (denoted as a dotted line and gray box) into XIP. In a chemically defined, peptide-poor medium (CDM) XIP is re-imported via oligopeptide permease (Opp) and binds ComR. The ComR/XIP complex binds upstream of comS and sigX at PComR-box sites []. The alternative sigma factor, SigX, facilitates RNA polymerase (RNAP) binding at Pcin-box sites []. Genes regulated by SigX include the DNA-uptake and transformasome machinery as well as the murein hydrolase, LytFsm, among others [,]. Non-specific peptides present in high concentrations in peptide-rich media are thought to prevent intracellular transport of XIP via Opp []. Recently, a link between the bacteriocin and competence pathways was determined to be mediated by SigX at a Pcin-box site upstream of blpRH (formerly referred to as comDE, see ). The BlpRH QS pathway pheromone, MIP, is exported and processed by the ABC transporter complex NlmTE into the 21 amino-acid long precursor peptide, MIP-21 []. Cleavage of MIP-21 by the protease SepM results in fully active MIP-18 []. MIP-18 is thought to bind to BlpH, resulting in activation and phosphorylation of BlpR similarly to CSP binding and activation of ComDE in S. pneumoniae []. BlpR~P binds at PBlpR-box sites upstream of bacteriocin loci such as cipB and nlmAB, among others []. Although the mechanism is unknown (represented by the dotted circle surrounding CipB), the activity of CipB is required for the indirect induction of SigX observed when cells are grown in peptide-rich media and treated with MIP [,,]. Multiple other regulatory pathways are observed to feed into the ComRS/BlpRH QS networks, such as the CiaHR, HdrRM, and the RcrRPQ systems [,,,,,]. These additional inputs along with possible contribution through the BlpRH-regulated QS pathway (i.e., via cipB expression []) may help S. mutans to integrate environmental cues into the competence signaling cascade, allowing for fine tune control of natural transformation (depicted by the blue block arrow).
Paper: Quorum Sensing Regulation of Competence and Bacteriocins in Streptococcus pneumoniae and mutans. Erin Shanker, et al. Genes (Basel). 2017 Jan;8(1):15. PMC5295010, F2
Pathway figure: The ComRS quorum sensing (QS) pathway controls competence, and the BlpRH QS system regulates bacteriocin production in S
